Protein lipoylation via endogenous pathway in Xanthomonas oryzae pv. oryzae (strain MAFF 311018)

Class: Protein modification

Sub-pathway: protein N(6)-(lipoyl)lysine from octanoyl-[acyl-carrier-protein]
Step 1 of 2: Octanoyltransferase, gene lipB (XOO3731), UniProt Q2NYZ1, EC 2.3.1.181
  octanoyl-[ACP] + L-lysyl-[protein] = N(6)-octanoyl-L-lysyl-[protein] + holo-[ACP] + H(+) [RHEA:17665]
  Location: Cytoplasm
  Evidence for the pathway: by sequence model
Step 2 of 2: Lipoyl synthase, gene lipA (XOO3730), UniProt Q2NYZ2, EC 2.8.1.8
  [[Fe-S] cluster scaffold protein carrying a second [4Fe-4S](2+) cluster] + N(6)-octanoyl-L-lysyl-[protein] + 2 oxidized [2Fe-2S]-[ferredoxin] + 2 S-adenosyl-L-methionine + 4 H(+) = [[Fe-S] cluster scaffold protein] + N(6)-[(R)-dihydrolipoyl]-L-lysyl-[protein] + 4 Fe(3+) + 2 hydrogen sulfide + 2 5'-deoxyadenosine + 2 L-methionine + 2 reduced [2Fe-2S]-[ferredoxin] [RHEA:16585]
  Cofactors: [4Fe-4S] cluster
  Location: Cytoplasm
  Evidence for the pathway: by sequence model
